Formation of RNA Pol II elongation complex

Organism: Homo sapiens
Source: Reactome R-HSA-112382; GO: transcription elongation by RNA polymerase II (GO:0006368)

TFIIS is a transcription factor involved in different phases of transcription, occurring in a major ubiquitous form and other tissue specific forms. TFIIS stimulates RNA Pol II complex out of elongation arrest.
Other transcription factors like ELL, Elongin family members and TFIIF interact directly with elongating Pol II and increase its elongation rate. These factors have been observed to act on naked DNA templates by suppressing transient pausing by the enzyme at all or most steps of nucleotide addition. In Drosophila, ELL is found at a large number of transcriptionally active sites on polytene chromosomes. In general, ELL is suspected to have more unidentified functions.
Elongin is a heterotrimeric protein complex that stimulates the overall rate of elongation. In addition, Elongin may act as an E3 Ubiquitin ligase. Ubiquitylation of RNA Pol II occurs rapidly after genotoxic assault by UV light or chemicals, and results in degradation by proteasome. The FACT complex appears to promote elongation by facilitating passage of polymerase through chromatin.
All these factors contribute to the formation of a processive elongation complex centered around the RNA Pol II complex positioned on the DNA:RNA hybrid. This enables the RNA Pol II elongation complex to function as a platform that coordinates mRNA processing and export (Reviewed by Shilatifard et al., 2003).
Evidence (PubMed): 12676794

Parent pathway: RNA Polymerase II Transcription Elongation

Steps in order:

Step 1: Hyperphosphorylation (Ser2) of RNA Pol II CTD by P-TEFb complex
Equation: MLLT3 + DSIF:NELF:early elongation complex + EAF1 + ELL + AFF4 + EAF2 + MLLT1 + 11 ATP + P-TEFb complex → 11 ADP + Cap Binding Complex (CBC) + Early elongation complex with hyperphosphorylated Pol II CTD
Takes place in: nucleoplasm
Catalyst: P-TEFb complex, protein serine/threonine kinase activity (active unit: CDK9) (EC 2.7.11.-)
Cdk-9 is the kinase subunit of P-TEFb that phosphorylates Serine 2 on the heptapeptide repeats of Pol II CTD alleviating the negative action of DSIF-NELF complex. This reaction is considered to be a rate limiting step for processive elongation. P-TEFb complex, that has a DRB-sensitive cyclin-dependent kinase activity, is composed of ~43 kDa, Cdk9 kinase (PITALRE), and either Cyclin T1, Cyclin T2a, Cyclin T2b, or Cyclin K. The exact mechanism by which P-TEFb removes the inhibition of elongation by DSIF-NELF is not yet known. P-TEFb is also capable of phosphorylating Spt5 subunit of DSIF complex.
A P-TEFb complex (which contains only the Cyclin T1) is implicated in the efficient synthesis of human immunodeficiency virus-1 (HIV-1) transcripts. Cyclin T1 subunit of the P-TEFb(Cyclin T1:Cdk9) complex interacts with HIV-1 encoded Tat protein that binds to the transactivation response (TAR) element in the nascent HIV-1 transcript (reviewed in Price,2000).
The mechanism by which DSIF, NELF and P-TEFb or TAK/P-TEFb act together in Pol II-regulated elongation is yet to be fully understood. Various biochemical evidences point to a model in which DSIF and NELF negatively regulate elongation through interactions with polymerase containing a hypophosphorylated CTD. Subsequent phosphorylation of the Pol II CTD by P-TEFb might promote elongation by inhibiting interactions of DSIF and NELF with the elongation complex.
Where:
  DSIF:NELF:early elongation complex = complex of RNA Pol II (hypophosphorylated) complex bound to DSIF protein, NELF complex
  RNA Pol II (hypophosphorylated) complex bound to DSIF protein = complex of RNA Pol II (hypophosphorylated):capped pre-mRNA complex, DSIF complex
  RNA Pol II (hypophosphorylated):capped pre-mRNA complex = complex of capped pre-mRNA, RNA Polymerase II holoenzyme complex (hypophosphorylated):TFIIF complex, Cap Binding Complex (CBC), CTDP1
  RNA Polymerase II holoenzyme complex (hypophosphorylated):TFIIF complex = complex of POLR2J, TFIIF, POLR2G, POLR2H, POLR2E, POLR2L, POLR2B, POLR2K, POLR2I, POLR2D, POLR2F, POLR2C, p-S5(CTD)-POLR2A
  TFIIF = complex of GTF2F2, GTF2F1
  p-S5(CTD)-POLR2A: with O-phospho-L-serine at 1843, O-phospho-L-serine at 1850, O-phospho-L-serine at 1857, O-phospho-L-serine at 1864, O-phospho-L-serine at 1871, O-phospho-L-serine at 1878, O-phospho-L-serine at 1892, O-phospho-L-serine at 1899, O-phospho-L-serine at 1906, O-phospho-L-serine at 1913, O-phospho-L-serine at 1920, O-phospho-L-serine at 1927, O-phospho-L-serine at 1934
  Cap Binding Complex (CBC) = complex of NCBP2, NCBP1
  DSIF complex = complex of SUPT4H1, p-SUPT5H
  p-SUPT5H: with phosphorylated residue
  NELF complex = complex of NELFB, NELFA, NELFE, NELFCD
  P-TEFb complex = complex of CDK9, CCNT1,CCNT2,CCNK
  CCNT1,CCNT2,CCNK = any of CCNK, CCNT1, CCNT2
  Early elongation complex with hyperphosphorylated Pol II CTD = complex of MLLT3, EAF1, template:capped transcript hybrid, ELL, CTDP1, AFF4, NELF complex, EAF2, MLLT1, RNA Polymerase II holoenzyme complex (hyperphosphorylated):TFIIF complex, DSIF complex, P-TEFb complex
  RNA Polymerase II holoenzyme complex (hyperphosphorylated):TFIIF complex = complex of p-POLR2, TFIIF
  p-POLR2 = complex of POLR2J, POLR2G, POLR2H, POLR2E, POLR2L, POLR2B, POLR2K, POLR2I, POLR2D, p-S2,S5(CTD)-POLR2A, POLR2F, POLR2C
  p-S2,S5(CTD)-POLR2A: with O-phospho-L-serine at 1843, O-phospho-L-serine at 1847, O-phospho-L-serine at 1850, O-phospho-L-serine at 1857, O-phospho-L-serine at 1861, O-phospho-L-serine at 1864, O-phospho-L-serine at 1868, O-phospho-L-serine at 1871, O-phospho-L-serine at 1875, O-phospho-L-serine at 1878, O-phospho-L-serine at 1882, O-phospho-L-serine at 1889, O-phospho-L-serine at 1892, O-phospho-L-serine at 1896, O-phospho-L-serine at 1899, O-phospho-L-serine at 1906, O-phospho-L-serine at 1910, O-phospho-L-serine at 1913, O-phospho-L-serine at 1917, O-phospho-L-serine at 1920, O-phospho-L-serine at 1924, O-phospho-L-serine at 1927, O-phospho-L-serine at 1931, O-phospho-L-serine at 1934
Evidence (PubMed): 9857195, 20159561, 10733565
Follows, from another pathway: Formation of P-TEFb complex (in RNA Polymerase II Pre-transcription Events); Formation of DSIF:NELF:early elongation complex (in Formation of the Early Elongation Complex)
Leads to: step 2

Step 2: Recruitment of elongation factors to form elongation complex
Equation: TFIIH + SUPT6H + FACT complex + Early elongation complex with hyperphosphorylated Pol II CTD + TCEA1 + Elongin Complex + IWS1 + PAF1C → Elongation complex
Takes place in: nucleoplasm
At the beginning of this reaction, 1 molecule of 'FACT complex', 1 molecule of 'Elongin Complex', 1 molecule of 'Early elongation complex with hyperphosphorylated Pol II CTD', 1 molecule of 'TFIIH', 1 molecule of 'RNA polymerase II elongation factor ELL', and 1 molecule of 'TFIIS protein' are present. At the end of this reaction, 1 molecule of 'Elongation complex' is present.
This reaction takes place in the 'nucleus'.
Where:
  TFIIH = complex of GTF2H2, GTF2H5, ERCC2, ERCC3, GTF2H4, CAK, GTF2H1, GTF2H3
  CAK = complex of CDK7, MNAT1, CCNH
  FACT complex = complex of SUPT16H, SSRP1
  Elongin Complex = complex of Elongin B:C complex, Elongin A
  Elongin B:C complex = complex of EloB, EloC
  Elongin A = any of EloA, TCEB3B (ELOA2)
  PAF1C = complex of PAF1, RTF1, CDC73, CTR9, WDR61 (SKIC8), LEO1
  Elongation complex = complex of TFIIH, SUPT6H, FACT complex, Early elongation complex with hyperphosphorylated Pol II CTD, TCEA1, Elongin Complex, IWS1, PAF1C
Evidence (PubMed): 12676794, 17234882, 26659056, 19952111
Follows, from another pathway: Formation of FACT complex (in RNA Polymerase II Pre-transcription Events); Formation of Elongin complex (in RNA Polymerase II Pre-transcription Events)
Leads on, in another pathway, to: Addition of nucleotides leads to transcript elongation (in RNA Polymerase II Transcription Elongation)

Participating genes (58): AFF4, CCNH, CCNK, CCNT1, CCNT2, CDC73, CDK7, CDK9, CTDP1, CTR9, EAF1, EAF2, ELL, ELOA, ELOA2, ELOB, ELOC, ERCC2, ERCC3, GTF2F1, GTF2F2, GTF2H1, GTF2H2, GTF2H3, GTF2H4, GTF2H5, IWS1, LEO1, MLLT1, MLLT3, MNAT1, NCBP1, NCBP2, NELFA, NELFB, NELFCD, NELFE, PAF1, POLR2A, POLR2B, POLR2C, POLR2D, POLR2E, POLR2F, POLR2G, POLR2H, POLR2I, POLR2J, POLR2K, POLR2L, RTF1, SKIC8, SSRP1, SUPT16H, SUPT4H1, SUPT5H, SUPT6H, TCEA1